Pathway figure: Schematic model of intracellular signaling mechanisms regulating proteasome inhibitor-induced apoptosis by FLT3-ITD involving the STAT5/Pim axis and the mTORC1/eIF4F/Mcl-1 pathway
Paper: Inhibition of the STAT5/Pim Kinase Axis Enhances Cytotoxic Effects of Proteasome Inhibitors on FLT3-ITD–Positive AML Cells by Cooperatively Inhibiting the mTORC1/4EBP1/S6K/Mcl-1 Pathway. Ayako Nogami, et al. Transl Oncol. 2019 Feb;12(2):336-349. PMC6335494, F7
Possible Homo sapiens genes, matched automatically to the figure's text: EIF4B, BAX, MCL1

Caption: A schematic model of intracellular signaling mechanisms regulating proteasome inhibitor-induced apoptosis by FLT3-ITD involving the STAT5/Pim axis and the mTORC1/eIF4F/Mcl-1 pathway.
